Curated chemical-gene interactions, Comparative Toxicogenomics Database
Organism: Mus musculus

The compound results in increased expression of mRNA:
- Aldh1a1, Camk2a, Cckbr, Cdk5r1, Cnp, Epha7, Foxp2, Gabra1, Gad2, Kcnip3, Lpl, Maob, Mapk8ip1, Mbp, Nr4a2, Pde10a, Plp1, Ptgds, Rgs4, Rtn4, Sgk1, Slc17a6, Syt2 (PMID 17266109)
- Cst3, Gpx1, H2ac18, Higd1a, Lamtor3, Map2k2, Nucleolin, Osbpl8, Park7, Pde1b, Pfdn5, Phactr1, Ptms, Rplp2, Rps10, Slc39a7, Snrpd2, Strn4, Tatdn1, Uba52 (PMID 14647396)
- Adipoq, Cebpa, Ldlr, Pparg (PMID 20564506)
- Dclk1, Kcna1, Nptn (PMID 18797397)
- Htr2a, Mobp (PMID 15542763)
- Apod (PMID 11158250)
- Cyp1a2 (PMID 12969762)
- Ddc (PMID 16415089)
- Kmt2a (PMID 17942719)
- Plcb1 (PMID 16465460)
- Slc17a7 (PMID 16111724)
- Srebf1 (PMID 19682446)

The compound results in decreased expression of mRNA:
- Adora2a, Arhgef9, Camk2a, Cnp, Cplx2, Drd1, Drd2, Gabbr1, Grin1, Mal, Mpp3, Reln, Syn2, Tac1, Ttr, Ywhab (PMID 17266109)
- Agpat1, Bptf, Cacna1a, Chl1, Chn1, Dcaf6, Kmt2a, Prpf38b, Tnik, Trim2, Wbp1l (PMID 14647396)
- Kcnip3, Ncan, Nedd4, Numbl, Plp1, Prrc2a, Rapgef4, S100a9 (PMID 18797397)
- Kcnk2, Ptgds (PMID 15542763)
- Aldoc (PMID 16465460)
- Lpl (PMID 19682446)
- Pcm1 (PMID 19048012)

The compound affects the expression of mRNA:
- Arpc4, Dpf1, Grik5, Nop53, Pcsk1n, Ppp5c, Ube2r2, Uqcr11 (PMID 14647396)
- Egr2 (PMID 19401217)

The compound results in increased expression of protein:
- Cebpa, Pparg, Srebf1 (PMID 20564506)
- Apod (PMID 11158250)
- Fos (PMID 28272498)
- Mlkl (PMID 31220554)
- Slc17a6 (PMID 18155072)
- Slc17a7 (PMID 16111724)

The compound results in decreased phosphorylation of protein:
- Creb1, Elk1, Mapk1, Mapk3 (PMID 12871586)

The compound results in decreased methylation of promoter:
- Gad1, Reln (PMID 18757738)

The compound results in decreased expression of protein:
- Lpl (PMID 19682446)
- Ngfr (PMID 14598305)

The compound analog binds to protein:
- Drd1 (PMID 11997696)

The compound binds to protein alternative form:
- Drd2 (PMID 12476322)

The compound results in increased expression of protein alternative form:
- Fosb (PMID 15579174)

The compound results in decreased expression of protein alternative form:
- Ngfr (PMID 14598305)

The compound results in increased phosphorylation of protein:
- Ppp1r1b (PMID 12871586)

The compound results in increased activity of protein:
- Th (PMID 16415089)

Interactions in context:
- ADCY5 protein affects the susceptibility to the compound (PMID 12223546)
- SCH 23390 inhibits the reaction [ADCY5 protein affects the susceptibility to the compound] (PMID 12223546)
- Berberine inhibits the reaction [the compound results in increased expression of ADIPOQ mRNA] (PMID 20564506)
- the compound inhibits the reaction [Corticosterone results in increased activity of CAT protein] (PMID 14730115)
- the compound inhibits the reaction [Lipopolysaccharides inhibits the reaction [Corticosterone results in increased activity of CAT protein]] (PMID 14730115)
- Berberine inhibits the reaction [the compound results in increased expression of CEBPA mRNA] (PMID 20564506)
- Berberine inhibits the reaction [the compound results in increased expression of CEBPA protein] (PMID 20564506)
- the compound inhibits the reaction [Haloperidol results in increased phosphorylation of CREB1 protein] (PMID 12871586)
- CYP1A2 protein results in increased metabolism of the compound (PMID 12969762)
- the compound results in increased expression of and results in increased activity of DDC protein (PMID 16415089)
- [the compound co-treated with Bromocriptine] results in decreased expression of DRD2 mRNA (PMID 15781964)
- DRD3 protein affects the reaction [the compound results in increased expression of FOSB protein alternative form] (PMID 15579174)
- EGR3 protein affects the susceptibility to the compound (PMID 17637609)
- [the compound co-treated with Berberine] results in decreased expression of FAS mRNA (PMID 20564506)
- the compound promotes the reaction [KMT2A protein binds to GAD1 promoter] (PMID 17942719)
- Valproic Acid promotes the reaction [the compound results in decreased methylation of GAD1 promoter] (PMID 18757738)
- the compound binds to and results in decreased activity of HTR3A protein (PMID 19696922)
- the compound binds to and results in decreased activity of HTR6 protein (PMID 11406289)
- Berberine inhibits the reaction [the compound results in increased expression of LDLR mRNA] (PMID 20564506)
- the compound inhibits the reaction [Haloperidol results in increased phosphorylation of MAPK1 protein] (PMID 12871586)
- the compound inhibits the reaction [Haloperidol results in increased phosphorylation of MAPK3 protein] (PMID 12871586)
- MPO protein affects the susceptibility to the compound (PMID 24588327)
- the compound inhibits the reaction [Corticosterone results in increased activity of NR3C1 protein] (PMID 16581232)
- NRG1 protein affects the susceptibility to the compound (PMID 15706234)
- Berberine inhibits the reaction [the compound results in increased expression of PPARG mRNA] (PMID 20564506)
- Berberine inhibits the reaction [the compound results in increased expression of PPARG protein] (PMID 20564506)
- the compound inhibits the reaction [Serotonin results in decreased phosphorylation of PPP1R1B protein] (PMID 11880652)
- the compound inhibits the reaction [Serotonin results in increased phosphorylation of PPP1R1B protein] (PMID 11880652)
- Valproic Acid promotes the reaction [the compound results in decreased methylation of RELN promoter] (PMID 18757738)
- Berberine inhibits the reaction [the compound results in increased expression of SREBF1 mRNA] (PMID 20564506)
- Berberine inhibits the reaction [the compound results in increased expression of SREBF1 protein] (PMID 20564506)
- 1-Methyl-4-phenyl-1,2,3,6-tetrahydropyridine promotes the reaction [[the compound results in increased activity of TH protein] which results in increased metabolism of Dopamine] (PMID 16402076)
- [the compound results in increased activity of TH protein] which results in increased metabolism of Dopamine (PMID 16415089)

Effects on cell and tissue processes:
- Berberine inhibits the reaction [the compound results in increased adipose tissue development], in 3T3-L1 Cells (PMID 20564506)
- the compound results in increased adipose tissue development, in 3T3-L1 Cells (PMID 20564506)
- [the compound results in increased adipose tissue development] which results in increased expression of ADIPOQ, in 3T3-L1 Cells (PMID 20564506)
- [the compound results in increased adipose tissue development] which results in increased expression of CEBPA, in 3T3-L1 Cells (PMID 20564506)
- [the compound results in increased adipose tissue development] which results in increased expression of LDLR, in 3T3-L1 Cells (PMID 20564506)
- [the compound results in increased adipose tissue development] which results in increased expression of PPARG, in 3T3-L1 Cells (PMID 20564506)
- [the compound results in increased adipose tissue development] which results in increased expression of SREBF1, in 3T3-L1 Cells (PMID 20564506)
- the compound results in decreased carnitine transmembrane transport, in Kidney Tubules, Proximal, Cells, Cultured (PMID 30465787)
- Carnitine inhibits the reaction [the compound results in increased cholesterol biosynthetic process], in Liver (PMID 30465787)
- the compound results in increased cholesterol biosynthetic process, in Liver (PMID 30465787)
- the compound results in increased DNA methylation, in Prefrontal Cortex (PMID 34015384)
- Carnitine inhibits the reaction [the compound results in increased lipid biosynthetic process], in Liver (PMID 30465787)
- the compound results in increased lipid biosynthetic process, in Liver, Hepatocytes (PMID 30465787)
- the compound results in decreased locomotion involved in locomotory behavior (PMID 28272498)
- the compound inhibits the reaction [Amphetamine results in decreased prepulse inhibition], in Ventral Striatum (PMID 34015384)
- the compound inhibits the reaction [Dizocilpine Maleate results in decreased prepulse inhibition], in Ventral Striatum (PMID 34015384)
- the compound results in increased prepulse inhibition (PMID 28272498)
- the compound results in decreased startle response (PMID 28272498)
- the compound results in increased startle response (PMID 26963248)
- SLC6A3 protein affects the reaction [the compound results in increased startle response] (PMID 26963248)
- Carnitine inhibits the reaction [the compound results in increased triglyceride biosynthetic process], in Liver (PMID 30465787)
- the compound results in increased triglyceride biosynthetic process, in Liver (PMID 30465787)

Compound: Clozapine (MeSH D003024)
